Pathway: acetyl-CoA biosynthesis
Organism: Streptococcus agalactiae serotype Ia (strain ATCC 27591 / A909 / CDC SS700)

Class: Metabolic intermediate biosynthesis

Sub-pathway: acetyl-CoA from acetate
Step 1 of 2: Acetate kinase, gene ackA (SAK_0234), UniProt Q3K3K1, EC 2.7.2.1
  acetate + ATP = acetyl phosphate + ADP [RHEA:11352]
  Cofactors: Mg(2+), Mn(2+)
  Location: Cytoplasm
  Evidence for the pathway: by sequence model
